Organism: Oryctolagus cuniculus
Source: CORUM 5.0

Subunits:
DCAF7
DYRK1A

Complex: DYRK1A-HAN11 complex